Equation: 5-hydroxy-2-oxo-4-ureido-2,5-dihydro-1H-imidazole-5-carboxylate + H(+) = (S)-allantoin + CO2
Left side:
- 5-hydroxy-2-oxo-4-ureido-2,5-dihydro-1H-imidazole-5-carboxylate: CHEBI:58639; formula C5H5N4O5, charge -1; SMILES NC(=O)NC1=NC(=O)NC1(O)C(=O)[O-]
- H(+) [hydron]: CHEBI:15378; formula H, charge 1; SMILES [H+]
Right side:
- (S)-allantoin [(S)-(+)-allantoin]: CHEBI:15678; formula C4H6N4O3, charge 0; SMILES NC(=O)N[C@H]1NC(=O)NC1=O
- CO2 [carbon dioxide]: CHEBI:16526; formula CO2, charge 0; SMILES O=C=O
Reaction SMILES (left to right): NC(=O)NC1=NC(=O)NC1(O)C(=O)[O-].[H+]>>NC(=O)N[C@H]1NC(=O)NC1=O.O=C=O
Status: approved, chemically balanced.

Enzymes curated in Swiss-Prot (11 proteins, 11 organisms):
- Arabidopsis thaliana (Mouse-ear cress): TTL (Q9LVM5; experimental; PMID:20167108, PMID:20511299)
- Danio rerio (Zebrafish) (Brachydanio rerio): urad (A1L259; physiological direction left-to-right; experimental; PMID:17428786)
- Mus musculus (Mouse): Urad (Q283N4; physiological direction left-to-right; experimental; PMID:16462750)
- Amia calva (Bowfin): urad (Q0ZDF7; physiological direction left-to-right; by similarity)
- Bacillus sp. (strain TB-90): uao (Q45697)
- Bacillus subtilis (strain 168): pucL (O32141)
- Bos taurus (Bovine): URAD (A5PJD0; physiological direction left-to-right; by similarity)
- Halalkalicoccus jeotgali (strain DSM 18796 / CECT 7217 / JCM 14584 / KCTC 4019 / B3): HacjB3_16066 (D8JBB8)
- Haloferax volcanii (strain ATCC 29605 / DSM 3757 / JCM 8879 / NBRC 14742 / NCIMB 2012 / VKM B-1768 / DS2) (Halobacterium volcanii): HVO_B0301 (D4GPU8)
- Homo sapiens (Human): URAD (A6NGE7; physiological direction left-to-right; by similarity)
- Xenopus laevis (African clawed frog): urad (A1L1C5; physiological direction left-to-right; by similarity)

Literature: PMID:16462750, PMID:17428786, PMID:20826786, PMID:17567580

Enzyme classification: EC 4.1.1.97, 2-oxo-4-hydroxy-4-carboxy-5-ureidoimidazoline decarboxylase
Gene Ontology function: GO:0051997 2-oxo-4-hydroxy-4-carboxy-5-ureidoimidazoline decarboxylase activity
Cross-references: MetaCyc RXN-6201; KEGG R06604
Rhea entry RHEA:26301.
